CMP-3-deoxy-D-manno-octulosonate biosynthesis in Anaeromyxobacter dehalogenans (strain ATCC BAA-258 / DSM 21875 / 2CP-1)

Class: Nucleotide-sugar biosynthesis

Sub-pathway: CMP-3-deoxy-D-manno-octulosonate from 3-deoxy-D-manno-octulosonate and CTP
Step 1 of 1: 3-deoxy-manno-octulosonate cytidylyltransferase, gene kdsB (A2cp1_4328), UniProt B8JBN7, EC 2.7.7.38
  3-deoxy-alpha-D-manno-oct-2-ulosonate + CTP = CMP-3-deoxy-beta-D-manno-octulosonate + diphosphate [RHEA:23448]
  Location: Cytoplasm
  Evidence for the pathway: by sequence model
